PIK3CA
Organism: Homo sapiens

Complexes listed under this subunit:
- MRAS, PIK3CA [PDB; PDB:9b4t]
- PIK3CA x2 [PDB; PDB:9cmk, PDB:9b4u, PDB:9e8m, PDB:9cml]